Hepatocyte growth factor receptor signaling
Danio rerio pathway, WikiPathways WP444
This pathway was inferred from Homo sapiens pathway WP313(r21339)] with a 86% conversion rate.
Classified as: hepatocyte; Rho/Rac/Cdc42 mediated signaling pathway; scatter factor/hepatocyte growth factor signaling pathway

Signaling pathway of the Hepatocyte Growth Factor Receptor (Homo sapiens) also know as C-Met. The C-Met activation results in the stimulation of a variety of intracellular signalling pathways, which regulate several processes such as: motility, migration, proliferation and invasion.

Interactions (the order is not curated; it follows the arrows of the diagram):
1. hgfa binds Met (PMID 22128289)
2. ptpn11 (ptpn11a) -> HRAS (hrasa)
3. HRAS (hrasa) -> raf1 (raf1a)
4. raf1 (raf1a) -> (zgc:172250 (map2k2b), map2k1)
5. (zgc:172250 (map2k2b), map2k1) -> (mapk1, mapk3)
6. (mapk1, mapk3) -> (jun, fos (fosab))
7. (mapk1, mapk3) -> LOC567895 (elk1)
8. (jun, fos (fosab)) -> Transcription of Cox2
9. Transcription of Cox2 -> Anoikis
10. LOC567895 (elk1) -> Trancription
11. Trancription -> Changes in Cytoskeleton and Cell mobility
12. ptk2.1 (ptk2ab) -> LOC561737 (pik3ca)
13. LOC561737 (pik3ca) -> stat3 (dashed line)
14. LOC561737 (pik3ca) -> AKT Pathway (inhibited by gab1, ptenb)
15. stat3 -> Trancription
16. AKT Pathway -> pak1
17. pak1 -| Anoikis
18. gab1 -> crk
19. gab1 -> crkl
20. crk -> MAP4K1
21. MAP4K1 -> zgc:172209 (mapk8a)
22. zgc:172209 (mapk8a) -> Transcription
23. Transcription -> Anoikis
24. crkl -> MAP4K1
25. crkl -> CH211-127H20.2 (rapgef1a)
26. crkl -> dock1
27. CH211-127H20.2 (rapgef1a) -> rap1a (rap1aa)
28. dock1 -> RAC1 pathway
29. (rap1b, rap1a (rap1aa)) -> (mapk1, mapk3)
30. rap1b -> CDC42 pathway
31. RHO pathway -> Changes in Cytoskeleton and Cell mobility

Also drawn, without a connecting line: SOS1; grb2 (grb2b); pxn (pxna) {P}; ptk2.1 (ptk2ab) {P}; ptk2bb; src; rasa1 (rasa1a) {P}

Genes and proteins (33): rapgef1a, raf1a, rap1b, src, ptk2ab, crk, ptk2bb, pxna, gab1, ptenb, hgfa, map2k2b, rasa1a, map4k1, met, map2k1, itga1, elk1, rap1aa, mapk1, pak1, mapk8a, pik3ca, crkl, stat3, hrasa, sos1, jun, grb2b, dock1, ptpn11a, mapk3, fosab

Diagram labels: Extracellular; AP-1; Cytoplasm
Notes on components:
- SOS1: Son of sevenless homolog 1 (Drosophila) (predicted)
- dock1: Interim Symbol: Dock1 predicted and Name: dedicator of cyto-kinesis 1 (predicted)
References:
- Organ SL et al. (2011) An overview of the c-MET signaling pathway. Ther Adv Med Oncol. PMID 22128289